DIRAS2 (DIRAS family, GTP-binding RAS-like 2)
Signalling relations curated in SPIKE. Organism: Homo sapiens.

Interacts with: CALM1 (Y2H) [PMID 17145710]